an N-acyl-4-hydroxy-15-methylhexadecasphinganine + a 1,2-diacyl-sn-glycero-3-phosphocholine = N-acyl-4-hydroxy-15-methylhexadecasphinganine-1-phosphocholine + a 1,2-diacyl-sn-glycerol
Rhea reaction RHEA:34835

Participants:
- an N-acyl-4-hydroxy-15-methylhexadecasphinganine [N-acyl-15-methylhexadecaphytosphingosine]: CHEBI:71234; formula C18H36NO4R, charge 0; SMILES *C(=O)N[C@@H](CO)[C@H](O)[C@H](O)CCCCCCCCCCC(C)C
- a 1,2-diacyl-sn-glycero-3-phosphocholine [1,2-diacyl-sn-glycero-3-phosphocholine]: CHEBI:57643; formula C10H18NO8PR2, charge 0; SMILES [1*]C(=O)OC[C@H](COP(=O)([O-])OCC[N+](C)(C)C)OC([2*])=O
- N-acyl-4-hydroxy-15-methylhexadecasphinganine-1-phosphocholine: CHEBI:70776; formula C23H48N2O7PR, charge 0; SMILES *C(=O)N[C@@H](COP(=O)([O-])OCC[N+](C)(C)C)[C@H](O)[C@H](O)CCCCCCCCCCC(C)C
- a 1,2-diacyl-sn-glycerol [1,2-diacyl-sn-glycerol]: CHEBI:17815; formula C5H6O5R2, charge 0; SMILES [1*]C(=O)OC[C@H](CO)OC([2*])=O
Reaction SMILES (left to right): *C(=O)N[C@@H](CO)[C@H](O)[C@H](O)CCCCCCCCCCC(C)C.[1*]C(=O)OC[C@]([H])(COP(=O)([O-])OCC[N+](C)(C)C)OC([2*])=O>>*C(=O)N[C@@H](COP(=O)([O-])OCC[N+](C)(C)C)[C@H](O)[C@H](O)CCCCCCCCCCC(C)C.[1*]C(=O)OC[C@H](CO)OC([2*])=O
Status: approved, chemically balanced.
